urea cycle

Source: MetaCyc pathway diagram

Processes:
1. hydrogencarbonate + 2 ATP + ammonium => 2 H+ + carbamoyl phosphate + phosphate + 2 ADP
   catalysed by: ammonia-dependent carbamoyl-phosphate synthase [mitochondrial matrix] (needs or is activated by N-acetyl-L-glutamate [mitochondrial matrix], Mg2+ [mitochondrial matrix])
2. L-ornithine + carbamoyl phosphate <=> phosphate + H+ + L-citrulline
   catalysed by: ArgI (inhibited by L-norvaline, a sulfhydryl reagent, N-δ-(phosphonoacetyl)-L-ornithine, Zn2+, phosphate); ArgF (inhibited by a sulfhydryl reagent, Zn2+, N-δ-(phosphonoacetyl)-L-ornithine); ornithine carbamoyltransferase; ArgF; ArgF (inhibited by δ-N-(phosphonacetyl)-L-ornithine, L-ornithine, Zn2+, 2-aminobutanoate); ArcB; ornithine carbamoyltransferase [mitochondrion]; ArcB (needs or is activated by arg) (inhibited by phosphate, CTP, UTP, AMP, ADP, GTP, ATP); OTCase (needs or is activated by 2-mercaptoethanol [mitochondrial matrix]) (inhibited by Zn2+ [mitochondrial matrix], L-dithiothreitol [mitochondrial matrix], L-norvaline [mitochondrial matrix])
3. ATP + asp + L-citrulline => L-arginino-succinate + AMP + diphosphate + H+
   catalysed by: ArgG; argininosuccinate synthase (needs or is activated by Mg2+); arginosuccinate synthetase
4. L-arginino-succinate <=> arg + fumarate
   catalysed by: argininosuccinate lyase; ArgH; ASAL; ArgH (needs or is activated by Co2+, Ni2+) (inhibited by a sulfhydryl reagent, Zn2+)
5. H2O + arg <=> L-ornithine + urea
   catalysed by: arginase 2 (needs or is activated by Mn2+ [mitochondrial matrix]) (inhibited by pro [mitochondrial matrix], borate [mitochondrial matrix], L-citrulline [mitochondrial matrix], leu [mitochondrial matrix], ile [mitochondrial matrix], L-norvaline [mitochondrial matrix], val [mitochondrial matrix]); arginase 1 (needs or is activated by Mn2+, L-ornithine) (inhibited by L-canavanine, L-homoarginine, D-octopine, lys, L-arginino-succinate); ARG1; arginase; RocF (needs or is activated by Mn2+) (inhibited by L-ornithine); ArcA (needs or is activated by Mn2+, arg) (inhibited by agmatine, putrescine, L-ornithine)

Identifier: PWY-4984
